microRNA: hsa-miR-4765
Species: Mus musculus
Database: miRTarBase
Content: experimentally tested microRNA to target interactions; genes are those of the organism named

Weak evidence from HITS-CLIP聽, PMID 24038734 (2):
- Igfbp4 (insulin-like growth factor binding protein 4)
- Serpine1 (serine (or cysteine) peptidase inhibitor, clade E, member 1)
